Organism: Mus musculus

Receptors in cell-cell communication lists:
- [this ligand] (Cadherin EGF LAG seven-pass G-type receptor 2): listed by ConnectomeDB2025; PMID 17618280
- Ryk (Inactive tyrosine-protein kinase RYK): listed by NicheNet v1; predicted

Ligand: Celsr2
Protein name: Cadherin EGF LAG seven-pass G-type receptor 2